Reaction: H2O + thio-NAD+ <-> ADPribose + Thionicotinamide (SABIO-RK)
MetaNetX Reaction: MNXR130396

Oryctolagus cuniculus: NAD(P)+ nucleosidase (EC 3.2.2.6). Source: Purification and characterization of a pyridine nucleotide glycohydrolase from rabbit spleen (PMID 2613697).
  - thio-NAD+ + H2O => Thionicotinamide + ADPribose; tissue spleen; rate law Michaelis-Menten; pH 6.5, 39 °C; concentration(unknown compound) 0.0037 mg/ml, Vmax/Km(thio-NAD+) 0.2667 l g^-1 s^-1, Vmax 0.00025 mol s^-1 g^-1, Km(thio-NAD+) 0.00091 M, concentration(thio-NAD+) 0 to 0.004 M